Prostaglandin biosynthesis in Equus caballus (Horse)

Class: Lipid metabolism

Member: Cytosolic phospholipase A2, gene PLA2G4A, UniProt O77793, EC 3.1.1.4, 3.1.1.5
  a 1,2-diacyl-sn-glycero-3-phosphocholine + H2O => a 1-acyl-sn-glycero-3-phosphocholine + a fatty acid + H(+) [RHEA:15801]
  a 1-O-alkyl-2-acyl-sn-glycero-3-phosphocholine + H2O => a 1-O-alkyl-sn-glycero-3-phosphocholine + a fatty acid + H(+) [RHEA:36231]
  a 1-acyl-sn-glycero-3-phosphocholine + H2O => sn-glycerol 3-phosphocholine + a fatty acid + H(+) [RHEA:15177]
  1-hexadecanoyl-2-(5Z,8Z,11Z,14Z-eicosatetraenoyl)-sn-glycero-3-phosphocholine + H2O => 1-hexadecanoyl-sn-glycero-3-phosphocholine + (5Z,8Z,11Z,14Z)-eicosatetraenoate + H(+) [RHEA:40427]
  1,2-di-(5Z,8Z,11Z,14Z-eicosatetraenoyl)-sn-glycero-3-phosphocholine + H2O => 1-(5Z,8Z,11Z,14Z-eicosatetraenoyl)-sn-glycero-3-phosphocholine + (5Z,8Z,11Z,14Z)-eicosatetraenoate + H(+) [RHEA:41075]
  1-octadecanoyl-2-(5Z,8Z,11Z,14Z-eicosatetraenoyl)-sn-glycero-3-phosphocholine + H2O => 1-octadecanoyl-sn-glycero-3-phosphocholine + (5Z,8Z,11Z,14Z)-eicosatetraenoate + H(+) [RHEA:40519]
  1-hexadecanoyl-2-(9Z,12Z-octadecadienoyl)-sn-glycero-3-phosphocholine + H2O => (9Z,12Z)-octadecadienoate + 1-hexadecanoyl-sn-glycero-3-phosphocholine + H(+) [RHEA:40811]
  1-octadecanoyl-2-(9Z,12Z,15Z-octadecatrienoyl)-sn-glycero-3-phosphocholine + H2O => (9Z,12Z,15Z)-octadecatrienoate + 1-octadecanoyl-sn-glycero-3-phosphocholine + H(+) [RHEA:41307]
  1-(5Z,8Z,11Z,14Z-eicosatetraenoyl)-2-hexadecanoyl-sn-glycero-3-phosphocholine + H2O => 1-(5Z,8Z,11Z,14Z-eicosatetraenoyl)-sn-glycero-3-phosphocholine + hexadecanoate + H(+) [RHEA:41071]
  1-O-hexadecyl-2-(5Z,8Z,11Z,14Z)-eicosatetraenoyl-sn-glycero-3-phosphocholine + H2O => 1-O-hexadecyl-sn-glycero-3-phosphocholine + (5Z,8Z,11Z,14Z)-eicosatetraenoate + H(+) [RHEA:41067]
  1,2-di-(9Z-octadecenoyl)-sn-glycero-3-phospho-(1'-sn-glycerol) + H2O => 1-(9Z-octadecenoyl)-sn-glycero-3-phospho-(1'-sn-glycerol) + (9Z)-octadecenoate + H(+) [RHEA:41123]
  1-octadecanoyl-2-(5Z,8Z,11Z,14Z-eicosatetraenoyl)-sn-glycero-3-phosphate + H2O => 1-octadecanoyl-sn-glycero-3-phosphate + (5Z,8Z,11Z,14Z)-eicosatetraenoate + H(+) [RHEA:40451]
  1-hexadecanoyl-sn-glycero-3-phosphocholine + H2O => sn-glycerol 3-phosphocholine + hexadecanoate + H(+) [RHEA:40435]
  2-(prostaglandin E2)-sn-glycero-3-phosphoethanolamine + H2O => sn-glycero-3-phosphoethanolamine + prostaglandin E2 + H(+) [RHEA:53704]
  2-[(15S)-hydroxy-(5Z,8Z,11Z,13E)-eicosatetraenoyl]-sn-glycero-3-phosphocholine + H2O => (15S)-hydroxy-(5Z,8Z,11Z,13E)-eicosatetraenoate + sn-glycerol 3-phosphocholine + H(+) [RHEA:53700]
  2-[(15R)-hydroxy-(5Z,8Z,11Z,13E)-eicosatetraenoyl]-sn-glycero-3-phosphocholine + H2O => (15R)-hydroxy-(5Z,8Z,11Z,13E)-eicosatetraenoate + sn-glycerol 3-phosphocholine + H(+) [RHEA:53696]
  2-(prostaglandin E2)-sn-glycero-3-phosphocholine + H2O => prostaglandin E2 + sn-glycerol 3-phosphocholine + H(+) [RHEA:53692]
  2-[(11R)-hydroxy-(5Z,8Z,12E,14Z)-eicosatetraenoyl]-sn-glycero-3-phosphocholine + H2O => (11R)-hydroxy-(5Z,8Z,12E,14Z)-eicosatetraenoate + sn-glycerol 3-phosphocholine + H(+) [RHEA:53688]
  1-(5Z,8Z,11Z,14Z-eicosatetraenoyl)-2-O-hexadecyl-sn-glycero-3-phosphocholine + H2O => 2-O-hexadecyl-sn-glycero-3-phosphocholine + (5Z,8Z,11Z,14Z)-eicosatetraenoate + H(+) [RHEA:41271]
  1-octadecanoyl-2-(5Z,8Z,11Z,14Z-eicosatetraenoyl)-sn-glycero-3-phosphocholine + glycerol => 1-(5Z,8Z,11Z,14Z-eicosatetraenoyl)-glycerol + 1-octadecanoyl-sn-glycero-3-phosphocholine [RHEA:41099]
  1-octadecanoyl-2-(9Z,12Z,15Z-octadecatrienoyl)-sn-glycero-3-phosphocholine + glycerol => 1-(9Z,12Z,15Z-octadecatrienoyl)-glycerol + 1-octadecanoyl-sn-glycero-3-phosphocholine [RHEA:41087]
  Regulation: Activated by cytosolic calcium, which is necessary for binding to membrane lipids. Activated by phosphorylation in response to mitogenic stimuli.
  Location: Cytoplasm. Golgi apparatus membrane. Nucleus envelope
  Evidence for the pathway: by similarity
Member: Prostaglandin E synthase, gene PTGES, UniProt Q8HZJ2, EC 5.3.99.3, 1.11.1.-, 2.5.1.18
  prostaglandin H2 => prostaglandin E2 [RHEA:12893]
  2-glyceryl-prostaglandin H2 => 2-glyceryl-prostaglandin E2 [RHEA:53324]
  prostaglandin G2 => (15S)-15-hydroperoxy-prostaglandin E2 [RHEA:64364]
  1-chloro-2,4-dinitrobenzene + glutathione = 2,4-dinitrophenyl-S-glutathione + chloride + H(+) [RHEA:51220]
  (5S)-hydroperoxy-(6E,8Z,11Z,14Z)-eicosatetraenoate + 2 glutathione = (5S)-hydroxy-(6E,8Z,11Z,14Z)-eicosatetraenoate + glutathione disulfide + H2O [RHEA:48620]
  prostaglandin H3 => prostaglandin E3 [RHEA:50452]
  Cofactors: glutathione
  Location: Membrane; Multi-pass membrane protein. Cytoplasm, perinuclear region
  Function: Terminal enzyme of the cyclooxygenase (COX)-2-mediated prostaglandin E2 (PGE2) biosynthetic pathway. Catalyzes the glutathione-dependent oxidoreduction of prostaglandin endoperoxide H2 (PGH2) to prostaglandin E2 (PGE2) in response to inflammatory stimuli. Similarly, catalyzes the conversion of PGH3 (derived from eicosapentaenoate (EPA, C20:5n-3)) to PGE3, though PGH2 remains the preferred substrate (By similarity). Plays a key role in inflammation response, fever and pain (By similarity). Also catalyzes the oxidoreduction of endocannabinoids into prostaglandin glycerol esters and PGG2 into 15-hydroperoxy-PGE2. In addition, displays low glutathione transferase and glutathione-dependent peroxidase activities, toward 1-chloro-2,4-dinitrobenzene and 5-hydroperoxyicosatetraenoic acid (5-HPETE), respectively (By similarity).
  Evidence for the pathway: by similarity
Member: Prostaglandin G/H synthase 2, gene PTGS2, UniProt O19183, EC 1.14.99.1
  (5Z,8Z,11Z,14Z)-eicosatetraenoate + AH2 + 2 O2 => prostaglandin H2 + A + H2O [RHEA:23728]
  (5Z,8Z,11Z,14Z)-eicosatetraenoate + 2 O2 => prostaglandin G2 [RHEA:42596]
  prostaglandin G2 + AH2 => prostaglandin H2 + A + H2O [RHEA:42600]
  (5Z,8Z,11Z,14Z,17Z)-eicosapentaenoate + 2 O2 => prostaglandin G3 [RHEA:50444]
  prostaglandin G3 + AH2 => prostaglandin H3 + A + H2O [RHEA:50448]
  (8Z,11Z,14Z)-eicosatrienoate + 2 O2 => prostaglandin G1 [RHEA:50424]
  prostaglandin G1 + AH2 => prostaglandin H1 + A + H2O [RHEA:50432]
  2-(5Z,8Z,11Z,14Z)-eicosatetraenoyl-sn-glycero-3-phosphoethanolamine + 2 O2 => 2-(prostaglandin G2)-sn-glycero-3-phosphoethanolamine [RHEA:54204]
  2-(prostaglandin G2)-sn-glycero-3-phosphoethanolamine + AH2 => 2-(prostaglandin H2)-sn-glycero-3-phosphoethanolamine + A + H2O [RHEA:54208]
  2-(5Z,8Z,11Z,14Z)-eicosatetraenoyl-sn-glycero-3-phosphocholine + 2 O2 => 2-(prostaglandin G2)-sn-glycero-3-phosphocholine [RHEA:54212]
  2-(prostaglandin G2)-sn-glycero-3-phosphocholine + AH2 => 2-(prostaglandin H2)-sn-glycero-3-phosphocholine + A + H2O [RHEA:54216]
  (15S)-hydroperoxy-(5Z,8Z,11Z,13E)-eicosatetraenoate + AH2 => (15S)-hydroxy-(5Z,8Z,11Z,13E)-eicosatetraenoate + A + H2O [RHEA:48856]
  2-(5Z,8Z,11Z,14Z)-eicosatetraenoyl-sn-glycero-3-phosphocholine + AH2 + O2 => 2-[(15S)-hydroxy-(5Z,8Z,11Z,13E)-eicosatetraenoyl]-sn-glycero-3-phosphocholine + A + H2O [RHEA:53684]
  2-(5Z,8Z,11Z,14Z)-eicosatetraenoyl-sn-glycero-3-phosphocholine + AH2 + O2 => 2-[(15R)-hydroxy-(5Z,8Z,11Z,13E)-eicosatetraenoyl]-sn-glycero-3-phosphocholine + A + H2O [RHEA:53680]
  2-(5Z,8Z,11Z,14Z)-eicosatetraenoyl-sn-glycero-3-phosphocholine + AH2 + O2 => 2-[(11R)-hydroxy-(5Z,8Z,12E,14Z)-eicosatetraenoyl]-sn-glycero-3-phosphocholine + A + H2O [RHEA:53676]
  (9Z,12Z)-octadecadienoate + AH2 + O2 => 9-hydroxy-(10E,12Z)-octadecadienoate + A + H2O [RHEA:50864]
  (9Z,12Z)-octadecadienoate + AH2 + O2 => 13-hydroxy-(9Z,11E)-octadecadienoate + A + H2O [RHEA:50860]
  (5Z,8Z,11Z,14Z)-eicosatetraenoate + AH2 + O2 => (15R)-hydroxy-(5Z,8Z,11Z,13E)-eicosatetraenoate + A + H2O [RHEA:50856]
  (5Z,8Z,11Z,14Z)-eicosatetraenoate + AH2 + O2 => (11R)-hydroxy-(5Z,8Z,12E,14Z)-eicosatetraenoate + A + H2O [RHEA:50852]
  (5Z,8Z,11Z,14Z,17Z)-eicosapentaenoate + AH2 + O2 => (11R)-hydroxy-(5Z,8Z,12E,14Z,17Z)-eicosapentaenoate + A + H2O [RHEA:50848]
  (5Z,8Z,11Z,14Z,17Z)-eicosapentaenoate + AH2 + O2 => (18S)-hydroxy-(5Z,8Z,11Z,14Z,16E)-eicosapentaenoate + A + H2O [RHEA:50200]
  (5Z,8Z,11Z,14Z,17Z)-eicosapentaenoate + AH2 + O2 => (18R)-hydroxy-(5Z,8Z,11Z,14Z,16E)-eicosapentaenoate + A + H2O [RHEA:48836]
  (5Z,8Z,11Z,14Z,17Z)-eicosapentaenoate + AH2 + O2 => (15R)-hydroxy-(5Z,8Z,11Z,13E,17Z)-eicosapentaenoate + A + H2O [RHEA:48840]
  (5Z,8Z,11Z,14Z,17Z)-eicosapentaenoate + AH2 + O2 => (15S)-hydroxy-(5Z,8Z,11Z,13E,17Z)-eicosapentaenoate + A + H2O [RHEA:50196]
  (7Z,10Z,13Z,16Z,19Z)-docosapentaenoate + AH2 + O2 => 13R-hydroxy-(7Z,10Z,14E,16Z,19Z)-docosapentaenoate + A + H2O [RHEA:48852]
  (4Z,7Z,10Z,13Z,16Z,19Z)-docosahexaenoate + AH2 + O2 => 13-hydroxy-(4Z,7Z,10Z,14E,16Z,19Z)-docosahexaenoate + A + H2O [RHEA:48820]
  (5S)-hydroxy-(6E,8Z,11Z,14Z)-eicosatetraenoate + AH2 + O2 => (5S,15R)-dihydroxy-(6E,8Z,11Z,13E)-eicosatetraenoate + A + H2O [RHEA:48812]
  (4Z,7Z,10Z,13Z,16Z,19Z)-docosahexaenoate + AH2 + O2 => 17R-hydroxy-(4Z,7Z,10Z,13Z,15E,19Z)-docosahexaenoate + A + H2O [RHEA:48816]
  (5S)-hydroxy-(6E,8Z,11Z,14Z)-eicosatetraenoate + AH2 + O2 => (5S,15S)-dihydroxy-(6E,8Z,11Z,13E)-eicosatetraenoate + A + H2O [RHEA:48808]
  (5S)-hydroxy-(6E,8Z,11Z,14Z)-eicosatetraenoate + AH2 + O2 => (5S,11R)-dihydroxy-(6E,8Z,12E,14Z)-eicosatetraenoate + A + H2O [RHEA:48804]
  2-(5Z,8Z,11Z,14Z-eicosatetraenoyl)-glycerol + 2 O2 => 2-glyceryl-prostaglandin G2 [RHEA:45288]
  2-glyceryl-prostaglandin G2 + AH2 => 2-glyceryl-prostaglandin H2 + A + H2O [RHEA:45292]
  (5Z,8Z,11Z,14Z)-eicosatetraenoate + O2 => (15R)-hydroperoxy-(5Z,8Z,11Z,13E)-eicosatetraenoate [RHEA:42284]
  (5Z,8Z,11Z,14Z)-eicosatetraenoate + O2 => 11R-hydroperoxy-(5Z,8Z,12E,14Z)-eicosatetraenoate [RHEA:42280]
  (9Z,12Z)-octadecadienoate + AH2 + O2 => (9R)-hydroxy-(10E,12Z)-octadecadienoate + A + H2O [RHEA:75447]
  (9Z,12Z)-octadecadienoate + AH2 + O2 => (9S)-hydroxy-(10E,12Z)-octadecadienoate + A + H2O [RHEA:75459]
  (9Z,12Z)-octadecadienoate + AH2 + O2 => (13S)-hydroxy-(9Z,11E)-octadecadienoate + A + H2O [RHEA:75451]
  (9Z,12Z)-octadecadienoate + AH2 + O2 => (13R)-hydroxy-(9Z,11E)-octadecadienoate + A + H2O [RHEA:75455]
  Cofactors: heme b
  Location: Microsome membrane; Peripheral membrane protein. Endoplasmic reticulum membrane; Peripheral membrane protein. Nucleus inner membrane; Peripheral membrane protein. Nucleus outer membrane; Peripheral membrane protein
  Evidence for the pathway: by similarity
